One subsystem of Escherichia coli str. B substr. BL21(DE3) (BioModels MODEL2408040002), a genome-scale metabolic model of Escherichia coli: 1 reaction and 4 genes.
The model assigns no subsystems; reactions are grouped by the KEGG pathway of their KEGG reaction, so a group may be only a fragment of its pathway.

reaction | equation | compartment | EC | gene rule | PMID
Acetyl-CoA carboxylase | Acetyl-CoA + ATP + Bicarbonate → ADP + H+ + Malonyl CoA + Phosphate | cytosol | 6.4.1.2 | accC and accD and accB and accA | -

Genes: accC, accD, accB, accA

Subsystem: Tetracycline biosynthesis